ATP synthase subunit b (atpF, PA5558); also called ATP synthase F(0) sector subunit b, ATPase subunit I, F-type ATPase subunit b, F-ATPase subunit b

Organism: Pseudomonas aeruginosa PAO1
Location: Cell inner membrane; Single-pass membrane protein
General function: Involved in hydrogen ion transmembrane transporter activity
Specific function: Component of the F(0) channel, it forms part of the peripheral stalk, linking F(1) to F(0)

Reactions
ATP + H+[cytosol] + H2O <=> ADP + phosphate + H+[periplasm]

Pathways
Oxidative phosphorylation (PW000919)

Metabolites
Adenosine triphosphate; ADP; Hydrogen ion; Phosphate; Water

Gene Ontology
Component: macromolecular complex; protein complex; proton-transporting ATP synthase complex, coupling factor F(o); proton-transporting two-sector ATPase complex, proton-transporting domain
Function: cation transmembrane transporter activity; hydrogen ion transmembrane transporter activity; inorganic cation transmembrane transporter activity; ion transmembrane transporter activity; monovalent inorganic cation transmembrane transporter activity; substrate-specific transmembrane transporter activity; transmembrane transporter activity; transporter activity
Process: ATP biosynthetic process; ATP synthesis coupled proton transport; cellular nitrogen compound metabolic process; metabolic process; nitrogen compound metabolic process; nucleobase, nucleoside and nucleotide metabolic process; nucleobase, nucleoside, nucleotide and nucleic acid metabolic process; nucleoside phosphate metabolic process; nucleotide metabolic process; purine nucleoside triphosphate biosynthetic process; purine nucleotide biosynthetic process; purine nucleotide metabolic process; purine ribonucleoside triphosphate biosynthetic process